Curated chemical-gene interactions, Comparative Toxicogenomics Database
Organism: Rattus norvegicus

Interactions in context:
- the compound inhibits the reaction [Nicotine analog binds to [CHRNA4 protein co-treated with CHRNB2 protein]] (PMID 11150171)

Compound: 1-(5-azido-6-chloropyridin-3-ylmethyl)-2-nitroiminoimidazolidine (MeSH C419157)
